nfil3 (ZFIN:ZDB-GENE-040822-28)
Organism: Danio rerio
Type: Gene Ontology causal activity model

Annotated activities:
- nfil3 acts causally upstream of or within heart development [mutant phenotype: PMID 20186462]
- nfil3 acts causally upstream of or within myeloid cell development [mutant phenotype: PMID 22561072]